Dehydroepiandrosterone
Danio rerio, Comparative Toxicogenomics Database, MeSH D003687

Interactions in context:
- Dehydroepiandrosterone inhibits the reaction [[6-fluorotestosterone co-treated with Norgestrel] binds to and results in increased activity of AR protein] (PMID 33049310)
- Dehydroepiandrosterone binds to and results in increased activity of ESR1 protein (PMID 33049310)
- Dehydroepiandrosterone binds to and results in increased activity of ESR2A protein (PMID 33049310)
- Dehydroepiandrosterone binds to and results in increased activity of ESR2B protein (PMID 33049310)

Effects on cell and tissue processes:
- [[Polypropylenes results in increased abundance of Microplastics] which affects metabolic process] which results in decreased abundance of Dehydroepiandrosterone, in Intestines (PMID 39288879)
- [bisphenol AF affects steroid metabolic process] which results in increased secretion of Dehydroepiandrosterone, in Gonads (PMID 36801538)
- [fluorene-9-bisphenol affects steroid metabolic process] which results in increased secretion of Dehydroepiandrosterone, in Gonads (PMID 36801538)
